2-Methylpropanal O-methyloxime (cpd02470) in ModelSEED biochemistry

formula C5H11NO, charge 0, mass 101.0; SMILES CO/N=C/C(C)C; InChIKey BWDHKWDASNPZLC-GQCTYLIASA-N

Synonyms: IBME; Isobutyraldoxime O-methyl ether; isobutyraldoxime methyl ether

KEGG C03982; MetaCyc 2-METHYLPROPANAL-O-METHYLOXIME

Formed in:
- S-Adenosyl-L-methionine + Isobutyraldehyde oxime <=> S-Adenosyl-homocysteine + H+ + 2-Methylpropanal O-methyloxime (rxn02910, EC 2.1.1.91)
- S-Adenosyl-L-methionine + 2-methylpropanaloxime <=> S-Adenosyl-homocysteine + H+ + 2-Methylpropanal O-methyloxime (rxn19939, EC 2.1.1.91)